Type: protein
Organism: Homo sapiens

Curated causal relations that act on it:
CHD8 (ATP-dependent chromatin remodeler CHD8) increases the expression of [this protein] by transcriptional regulation.
  Evidence (PMID 19255092; Homo sapiens, HeLa cell): In order to identify CHD8 target genes, we performed a transcriptomic analysis of CHD8-depleted cells, finding out that CHD8 controls the expression of cyclin E2 ([this protein]) and thymidylate synthetase (TYMS), two genes expressed in the G1/S transition of the cell cycle. CHD8 was also able to co-activate the [this protein] promoter in transient transfection experiments. Chromatin immunoprecipitation experiments demonstrated that CHD8 binds directly to the 5' region of both [this protein] and TYMS genes.

FBXW7 (F-box/WD repeat-containing protein 7) destabilizes [this protein] by binding.
  Evidence (PMID 17298674; Homo sapiens, HEK-293A cell): Cdk2 (S384) and GSK3 (T380) prime cyclin E for destruction. The hyper-phosphorylated T380/S384 degron has high affinity for monomeric Fbw7α, which engages the remainder of the SCF to initiate cyclin E's ubiquitination by an E2 enzyme

Cullin 1-RBX1-Skp1 (complex: RBX1, SKP1, CUL1) destabilizes [this protein] by polyubiquitination.
  Evidence (PMID 17298674; Homo sapiens, HEK-293A cell): Cdk2 (S384) and GSK3 (T380) prime cyclin E for destruction. The hyper-phosphorylated T380/S384 degron has high affinity for monomeric Fbw7α, which engages the remainder of the SCF to initiate cyclin E's ubiquitination by an E2 enzyme

MYCT1 (Myc target protein 1) represses the expression of [this protein] by transcriptional regulation (indirect).
  Evidence (PMID 30283340; Homo sapiens): MYCT1 overexpression significantly inhibited cell proliferation, arrested cell cycle at G0/G1 phase, and downregulated the expression of cyclins D and E. Moreover, MYCT1 overexpression triggered apoptosis in AML cells, which was accompanied by enhanced cleavage of caspase-3 and -9, upregulated expression of B-cell lymphoma 2 (Bcl-2)-associated X protein (Bax), and downregulated Bcl-2.

SCF-SKP2 (complex: SKP1, SKP2, CUL1) destabilizes [this protein] by ubiquitination; target modified by phosphorylation:Ser383;Thr392.
  Evidence (PMID 11533444; in vitro): The amount of cyclin E protein present in the cell is tightly controlled by ubiquitin-mediated proteolysis. Here we identify the ubiquitin ligase responsible for cyclin E ubiquitination as SCFFbw7 and demonstrate that it is functionally conserved in yeast, flies, and mammals. Fbw7 associates specifically with phosphorylated cyclin E, and SCFFbw7 catalyzes cyclin E ubiquitination in vitro

Regulated entity: CCNE2
Identifier: O96020
Protein name: G1/S-specific cyclin-E2